Reaction: ATP + 2 CTP + tRNA precursor <-> 3 Diphosphate + tRNA with a 3' CCA end (SABIO-RK)
KEGG Reaction: R09382

Methanocaldococcus jannaschii: CCA tRNA nucleotidyltransferase (EC 2.7.7.72), cca (Q58511). Source: Fold recognition, homology modeling, docking simulations, kinetics analysis and mutagenesis of ATP/CTP:tRNA nucleotidyltransferase from Methanococcus jannaschii (PMID 12866049).
  - ATP + tRNA precursor + CTP => Diphosphate + tRNA with a 3' CCA end; rate law Michaelis-Menten; recombinant; pH 9.4, 70 °C; concentration(tRNA precursor) 5e-06 to 3e-05 M, Km(CTP) 3.8e-05 ± 9e-06 M, concentration(CTP) 5e-06 to 0.0005 M, concentration(unknown compound) 3e-06 M
  - CTP + tRNA precursor + ATP => tRNA with a 3' CCA end + Diphosphate; rate law Michaelis-Menten; recombinant; pH 9.4, 70 °C; concentration(ATP) 5e-06 to 0.0005 M, Km(ATP) 2.1e-05 ± 2e-06 M, concentration(unknown compound) 3e-06 M, concentration(tRNA precursor) 5e-06 to 3e-05 M
Sulfolobus shibatae: CCA tRNA nucleotidyltransferase (EC 2.7.7.72), cca (P77978). Source: Archaeal CCA-adding enzymes: central role of a highly conserved beta-turn motif in RNA polymerization without translocation (PMID 15590678).
  - tRNA precursor + ATP + CTP => tRNA with a 3' CCA end + Diphosphate; recombinant; pH 9, 70 °C; concentration(unknown compound) 1e-08 M, concentration(tRNA precursor) 2e-06 M, concentration(CTP) 6.25e-06 to 5e-05 M, Kd(tRNA precursor) 4.1e-07 M, concentration(ATP) 1e-07 M, Km(CTP) 1.5e-05 M
  - tRNA precursor + ATP + CTP => Diphosphate + tRNA with a 3' CCA end
  - ATP + CTP + tRNA precursor => tRNA with a 3' CCA end + Diphosphate
  - CTP + ATP + tRNA precursor => Diphosphate + tRNA with a 3' CCA end
  - tRNA precursor + ATP + CTP => tRNA with a 3' CCA end + Diphosphate
  - CTP + tRNA precursor + ATP => tRNA with a 3' CCA end + Diphosphate
  - CTP + tRNA precursor + ATP => Diphosphate + tRNA with a 3' CCA end
  - tRNA precursor + CTP + ATP => Diphosphate + tRNA with a 3' CCA end